Histidine
Salmo salar, Comparative Toxicogenomics Database, MeSH D006639

Effects on cell and tissue processes:
- [Dichlorodiphenyl Dichloroethylene affects regulation of cellular amino acid metabolic process] which results in decreased abundance of Histidine, in Hepatocytes, Cells, Cultured (PMID 29148584)
- [Glyphosate results in decreased regulation of cellular metabolic process] which results in increased abundance of Histidine, in Kidney, Epithelial Cells (PMID 35429611)
